EC 6.4.1.2: acetyl-CoA carboxylase (BRENDA) (part 4 of 18)
Reaction: ATP + acetyl-CoA + HCO3- = ADP + phosphate + malonyl-CoA

Substrates and products (continued):
- dATP + acetyl-CoA + HCO3- -> dADP + phosphate + malonyl-CoA; Rattus norvegicus [Miller 1975]
- GTP + acetyl-CoA + HCO3- -> GDP + phosphate + malonyl-CoA (10% of the activity obtained with ATP); Metallosphaera sedula, Metallosphaera sedula TH2 / ATCC 51363 / DSM 5348 [Hugler 2003]
- n-butyryl-CoA + HCO3- -> ? (4.6% activity compared to acetyl-CoA or propionyl-CoA); Acidianus brierleyi [Chuakrut 2003b]
- UTP + acetyl-CoA + HCO3- -> UDP + phosphate + malonyl-CoA (40% of the activity obtained with ATP); Metallosphaera sedula, Metallosphaera sedula TH2 / ATCC 51363 / DSM 5348 [Hugler 2003]
- UTP + acetyl-CoA + HCO3- -> UDP + phosphate + malonyl-CoA (at 2.5% of the activity relative to ATP); Ricinus communis [Finlayson 1983]

Cofactors:
- ADP; Saccharomyces cerevisiae [Zhang 2004a]
- ATP; Homo sapiens, Pyricularia grisea, Ustilago maydis, Phytophthora infestans, Streptomyces coelicolor, Saccharomyces cerevisiae, Gallus gallus, Drosophila melanogaster, Escherichia coli, Ovis aries, Caenorhabditis elegans, Ciona intestinalis, Danio rerio, Caenorhabditis briggsae, Takifugu rubripes, Rattus norvegicus, Mus musculus, Triticum aestivum, Pisum sativum, Nicotiana tabacum, Arabidopsis thaliana, Brassica napus, Oryza sativa, Hordeum vulgare, Schizosaccharomyces pombe, Toxoplasma gondii, Setaria viridis, Eleusine indica, Staphylococcus aureus, Bacillus subtilis, Solanum tuberosum, Bos taurus, Lolium rigidum, Dinebra chinensis, Capra hircus, Trypanosoma brucei [Baez-Saldana 2004, Weatherly 2004, Diacovich 2004, Shen 2004, Barber 2005, Sasaki 2004, Tong 2005, Shukla 2004, Hoja 2004, James 2004, Freiberg 2004, Klaus 2004, Zhang 2004a, Oh 2005, Zhang 2004b, Chen 2007, Brownsey 2006, Bilder 2006, Clark 2006, Clark 2007, Chajes 2006, Tong 2006, Wright 2006, Brunet 2008, Zhang 2006]
- ATP; further papers [Pornprom 2006, Yu 2007, Cheng 2007, Kim 2007, Shinde 2008, Gybina 2008, Ronnebaum 2008, Federica 2008, Cesquini 2008, Swierczynski 2008, Benson 2008, Kaushik 2009, Chonan 2009, Chen 2009, Arabolaza 2010, Chonan 2010, Chonan 2011, Bengtsson 2011, Spencer 2011, Vigueira 2011, Li 2011, Bourrellier 2010]
- ATP (dependent on); Rhizobium etli [Dunn 2004]
- ATP (the enzyme exhibits the maximum activity when the ATP concentration is 1.0-1.5 mM. Neither ADP, AMP, GTP, CTP, UTP, nor dTTP (0.2 mM) can substitute for ATP); Acidianus brierleyi [Chuakrut 2003b]
- biotin; Triticum aestivum, Hordeum vulgare, Zea mays, Saccharomyces cerevisiae, Gallus gallus, Drosophila melanogaster, Escherichia coli, Ovis aries, Caenorhabditis elegans, Ciona intestinalis, Danio rerio, Caenorhabditis briggsae, Takifugu rubripes, Homo sapiens, Rattus norvegicus, Mus musculus, Pisum sativum, Nicotiana tabacum, Arabidopsis thaliana, Brassica napus, Oryza sativa, Streptomyces coelicolor, Trypanosoma brucei [Rendina 1990, Shen 2004, Barber 2005, Sasaki 2004, Arabolaza 2010, Chonan 2010, Chonan 2011, Bengtsson 2011, Vigueira 2011, Li 2011, Bourrellier 2010]
- biotin (ACC2 is a biotinylated enzyme); Homo sapiens [Kaushik 2009]
- biotin (biotin-containing enzyme); Triticum aestivum, Hordeum vulgare, Zea mays, Petroselinum crispum, Brassica napus, Ricinus communis, Persea americana [Hellyer 1986]
- biotin (conformational change accompanies biotinylation of the biotin domain); Escherichia coli [Chapman-Smith 1997]
- biotin (contains 0.91 mol of biotin per dimer of MW 215000); Rattus norvegicus [Inoue 1975]
- biotin (contains 1 mol biotin per 240000 g of enzyme); Rattus norvegicus [Ahmad 1981, Ahmad 1978]
- biotin (contains 1 mol biotin per 480000 g of protein); Gallus gallus [Mackall 1978]
- biotin (contains 1 mol of biotin per 237000 g of enzyme); Rattus norvegicus [Tanabe 1981]
- biotin (contains 1 mol of biotin per 263000 g of protein); Yarrowia lipolytica [Mishina 1981]
- biotin (covalent attachment of the biotin prosthetic group); Glycine max, Petroselinum crispum [Charles 1986a, Egin-Bühler 1983]
- biotin (covalently bound prosthetic group, required for activity); Ustilago maydis [Weatherly 2004]
- biotin (dependent on); Rhizobium etli, Schizosaccharomyces pombe, Escherichia coli [Dunn 2004, Tong 2005, Benson 2008]
- biotin (dependent on, bound by the biotin carboxyl carrier protein); Mus musculus, Escherichia coli, Homo sapiens, Rattus norvegicus, Saccharomyces cerevisiae, Hordeum vulgare, Arabidopsis thaliana, Streptomyces coelicolor, Oryza sativa, Toxoplasma gondii [Tong 2005]
- biotin (enzyme-bound); Rattus norvegicus, Pisum sativum, Zea mays, Alopecurus myosuroides, Festuca rubra, Homo sapiens, Dicentrarchus labrax, Chloroflexus aurantiacus, Sulfuracidifex metallicus, Metallosphaera sedula, Acidianus infernus, Myxococcus xanthus, Escherichia coli, Gallus gallus, Mus musculus, Glycine max, Hordeum vulgare, Toxoplasma gondii, Cryptosporidium parvum, Plasmodium falciparum, Plasmodium knowlesi, Lolium rigidum, Saccharomyces cerevisiae [Park 2002, Kozaki 1999, Price 2003, Travers 2003, Dias 2003, Atkinson 2002, Hugler 2003, Menendez 1999, Kimura 2000, Davis 2001, Boone 2000, Zhang 2001, Levert 2002, Thampy 2000, Plank 2001, Reverdatto 1999, Focke 2003, Zuther 1999, Zagnitko 2001, Tomas 2002, Zhang 2003]
- biotin (transcarboxylation between biotin and acetyl-CoA catalyzed by the core catalytic beta-subunit); Streptomyces coelicolor [Diacovich 2004]

Metals and ions:
- Fe2+, Cu2+, Ca2+, and Ni2+ (0.5 to 20 mM) have no effect on enzyme activity; Acidianus brierleyi [Chuakrut 2003b]
- the zinc domain in bacterial carboxyltransferase belongs to the zinc ribbon class of zinc fingers, Zn domains are commonly associated with DNA binding; Escherichia coli [Benson 2008]
- Ca2+ (can partially replace for Mg2+); Metallosphaera sedula [Hugler 2003]
- Co2+ (26% of the maximum activity is observed when Co2+ (10 to 15 mM) is used as a divalent cation); Acidianus brierleyi [Chuakrut 2003a]
- Co2+ (can partially replace for Mg2+); Metallosphaera sedula [Hugler 2003]
- Cs+ (dependent on); Rhizobium etli [Dunn 2004]
- Cs+ (greater activation at 1 mM HCO3- than at 10 mM HCO3-); Zea mays [Nikolau 1984]
- Cs+ (small activating effect, depends on the degree of saturation of the reaction by HCO3-); Ricinus communis [Finlayson 1983]
- Cu2+ (inhibitory for forward reaction, stimulates reverse reaaction); Glycine max [Plank 2001]
- Fe2+ (stimulates activity); Glycine max [Plank 2001]
- Fe3+ (stimulates activity); Glycine max [Plank 2001]
- K+ (activates); Petroselinum crispum [Egin-Bühler 1983]
- K+ (dependent on); Rhizobium etli [Dunn 2004]
- K+ (greatest activation at 12-15 mM K+, at HCO3- concentration of 0.18 mM, 1 mM, and 10 mM); Zea mays [Nikolau 1984]
- K+ (small activating effect, depends on the degree of saturation of the reaction by HCO3-); Ricinus communis [Finlayson 1983]
- Mg2+; Rattus norvegicus, Homo sapiens, Pyricularia grisea, Ustilago maydis, Phytophthora infestans, Streptomyces coelicolor, Escherichia coli, Triticum aestivum, Pisum sativum, Nicotiana tabacum, Arabidopsis thaliana, Brassica napus, Oryza sativa, Setaria viridis, Eleusine indica, Saccharomyces cerevisiae, Staphylococcus aureus, Bacillus subtilis, Solanum tuberosum, Mus musculus, Capra hircus [Hardie 1981, Baez-Saldana 2004, Weatherly 2004, Diacovich 2004, Sasaki 2004, Shukla 2004, Hoja 2004, Freiberg 2004, Klaus 2004, Shinde 2008, Gybina 2008, Ronnebaum 2008, Federica 2008, Cesquini 2008, Swierczynski 2008, Benson 2008, Chonan 2009, Chen 2009]
- Mg2+ (Mg2+ or Mn2+ essential for activity); Ricinus communis, Spinacia oleracea, Persea americana [Finlayson 1983, Mohan 1980]
- Mg2+ (about 10 mM Mg2+ required for maximal activity, inhibition above 15 mM); Anser anser [Rainwater 1982]
- Mg2+ (absolutely required for activity); Rhizobium etli [Dunn 2004]
- Mg2+ (activates); Rattus norvegicus [Miller 1975]
- Mg2+ (both MgATP2- and free Mg2+ required. Maximal activation at 5 mM Mg2+); Ricinus communis [Finlayson 1983]
- Mg2+ (complex with ATP); Chloroflexus aurantiacus, Metallosphaera sedula, Sulfuracidifex metallicus, Acidianus infernus [Menendez 1999]
- Mg2+ (concentration of Mg2+ must be sufficient to allow chelation by both ATP and citrate. Free Mg2+ inhibits); Oryctolagus cuniculus [Hardie 1981]
- Mg2+ (dependent on); Homo sapiens [Kaushik 2009]
- Mg2+ (essential activator); Glycine max [Charles 1986b]
- Mg2+ (free Mg2+ activates); Zea mays [Nikolau 1984]
- Mg2+ (maximal activation when ATP exists largely as MgATP2- with low concentrations of free Mg2+); Petroselinum crispum [Egin-Bühler 1983]
- Mg2+ (maximal activity at 2 mM Mg2+ in presence of 1 mM ATP); Cyclotella cryptica [Roessler 1990]
- Mg2+ (maximal activity at 3 mM Mg2+ with 1 mM ATP and at 4 mM Mg2+ with 3 mM ATP); Zea mays [Nikolau 1984]
- Mg2+ (maximum acetyl-CoA carboxylase activity is obtained at 4.0 mM); Acidianus brierleyi [Chuakrut 2003a]
- Mg2+ (optimal concentration of 9686 enzyme: 5 mM, optimal concentration of Wayne enzyme: 3 mM); Glycine max [Charles 1986b]
- Mg2+ (required); Streptomyces coelicolor [Arabolaza 2010]
- Mg2+ (required to form a complex with ATP); Metallosphaera sedula [Hugler 2003]
- Mg2+ (required, maximum activity at 4 mM); Acidianus brierleyi [Chuakrut 2003b]
- Mg2+ (the enzyme requires Mg2+ or Mn2+ for coordinating the ATP phosphates for catalysis); Mus musculus, Escherichia coli, Homo sapiens, Rattus norvegicus, Saccharomyces cerevisiae, Hordeum vulgare, Arabidopsis thaliana, Schizosaccharomyces pombe, Streptomyces coelicolor, Oryza sativa, Toxoplasma gondii [Tong 2005]
- Mn2+ (1.0 mM Mn2+ gives 82% of the maximum activity obtained with the Mg2+ ion); Acidianus brierleyi [Chuakrut 2003a]
- Mn2+ (20% of activation relative to Mg2+, at 2 mM); Cyclotella cryptica [Roessler 1990]
- Mn2+ (Mn2+ or Mg2+ essential for activity. Maximal activation at 1.5 mM Mn2+); Ricinus communis [Finlayson 1983]
- Mn2+ (activates); Rattus norvegicus [Miller 1975]
- Mn2+ (can partially replace for Mg2+); Metallosphaera sedula [Hugler 2003]
- Mn2+ (maximal activity at 1 mM Mn2+ with 1 mM ATP. Maximal activity is 25% of that observed with Mg2+); Zea mays [Nikolau 1984]
- Mn2+ (maximal activity at 8 mM); Rattus norvegicus [Miller 1975]
- Mn2+ (no effect); Glycine max [Charles 1986b]
- Mn2+ (the enzyme requires Mg2+ or Mn2+ for coordinating the ATP phosphates for catalysis); Mus musculus, Escherichia coli, Homo sapiens, Rattus norvegicus, Saccharomyces cerevisiae, Hordeum vulgare, Arabidopsis thaliana, Schizosaccharomyces pombe, Streptomyces coelicolor, Oryza sativa, Toxoplasma gondii [Tong 2005]
- NH4+ (dependent on); Rhizobium etli [Dunn 2004]
- NH4+ (greater activation at 1 mM HCO3- than at 10 mM HCO3-); Zea mays [Nikolau 1984]
- phosphate (contains 2.1 mol phosphate per 215000 g of protein); Rattus norvegicus [Tanabe 1981]
- phosphate (contains 3.2 mol of phosphate per mol of subunit); Oryctolagus cuniculus [Hardie 1978]
- phosphate (contains 9.83 mM of phosphate per mg of protein); Rattus norvegicus [Inoue 1975]
- phosphate (contains approximately 6 mol phosphate per 240000 g of protein); Rattus norvegicus [Ahmad 1981, Ahmad 1978]
- phosphate (dephosphorylation does not result in activation); Gallus gallus [Thampy 1991]
- phosphate (phosphate content of the 10000000 MW enzyme form: 4.0 mol of phosphate per mol of subunit. Phosphate content of the 2000000 MW enzyme form: 6.0 mol phosphate per mol of subunit. The 10000000 MW subunit and the 2000000 MW subunit are interconvertible by phosphorylation and dephosphorylation. Dephosphorylation by [acetyl-CoA carboxylase]-phosphatase 2 activates the enzyme and reduces its dependence on citrate); Rattus norvegicus [Thampy 1988]
- Zn2+ (inhibitory for forward reaction, stimulates reverse reaaction); Glycine max [Plank 2001]

References:
[Thampy 1988] Thampy, K.G.; Wakil, S.J. Regulation of acetyl-coenzyme A carboxylase. I. Purification and properties of two forms of acetyl-coenzyme A carboxylase from rat liver (1988), J. Biol. Chem., 263, 6447-6453.
[Hellyer 1986] Hellyer, A.; Bambridge, H.E.; Slabas, A.R. Plant acetyl-CoA carboxylase (1986), Biochem. Soc. Trans., 14, 565-568.
[Charles 1986a] Charles, D.J.; Cherry, J.H. Purification and characterization of acetyl-CoA carboxylase from developing soybean seeds (1986), Phytochemistry, 25, 1067-1071.
[Charles 1986b] Charles, D.J.; Hasegawa, P.M.; Cherry, J.H. Characterization of acetyl-CoA carboxylase in the seed of two soybean genotypes (1986), Phytochemistry, 25, 55-59.
[Nikolau 1984] Nikolau, B.J.; Hawke, J.C. Purification and characterization of maize leaf acetyl-coenzyme A carboxylase (1984), Arch. Biochem. Biophys., 228, 86-96.
[Finlayson 1983] Finlayson, S.A.; Dennis, D.T. Acetyl-coenzyme A carboxylase from the developing endosperm of Ricinus communis. I. Isolation and characterization (1983), Arch. Biochem. Biophys., 225, 576-585.
[Egin-Bühler 1983] Egin-Bühler, B.; Ebel, J. Improved purification and further characterization of acetyl-CoA carboxylase from cultured cells of parsley (Petroselinum hortense) (1983), Eur. J. Biochem., 133, 335-339.
[Rainwater 1982] Rainwater, D.L.; Kolattukudy, P.E. Purification and characterization of acyl-CoA carboxylase from the goose uropygial gland which produces multimethyl-branched acids and evidence for its identity with avian acetyl-CoA carboxylase (1982), Arch. Biochem. Biophys., 213, 372-383.
[Mishina 1981] Mishina, M.; Kamiryo, T.; Numa, S. Acetyl-CoA carboxylase from Candida lipolytica. EC 6.4.1.2 Acetyl-CoA:carbon-dioxide ligase (ADP-forming) (1981), Methods Enzymol., 71, 37-44.
[Hardie 1981] Hardie, D.G.; Guy, P.S.; Cohen, P. Acetyl-CoA carboxylase and fatty acid synthase from lactating rabbit and rat mammary gland (1981), Methods Enzymol., 71, 26-33.
[Ahmad 1981] Ahmad, F.; Ahmad, P.M. Acetyl-CoA carboxylase from rat mammary gland (including an additional step yielding fatty acid synthase) (1981), Methods Enzymol., 71, 16-26.
[Tanabe 1981] Tanabe, T.; Nakanishi, S.; Hashimoto, T.; Ogiwara, H.; Nikawa, J.I.; Numa, S. Acetyl-CoA carboxylase from rat liver. EC 6.4.1.2 Acetyl-CoA:carbon-dioxide ligase (ADP-forming) (1981), Methods Enzymol., 71, 5-16.
[Hardie 1978] Hardie, D.G.; Cohen, P. Purification and physicochemical properties of fatty acid synthetase and acetyl-CoA carboxylase from lactating rabbit mammary gland (1978), Eur. J. Biochem., 92, 25-34.
[Mackall 1978] Mackall, J.C.; Lane, M.D.; Leonard, K.R.; Pendergast, M.; Kleinschmidt, A.K. Subunit size and paracrystal structure of avian liver acetyl-CoA carboxylase (1978), J. Mol. Biol., 123, 595-606.
[Ahmad 1978] Ahmad, F.; Ahmad, P.M.; Pieretti, L.; Watters, G.T. Purification and subunit structure of rat mammary gland acetyl coenzyme A carboxylase (1978), J. Biol. Chem., 253, 1733-1737.
[Miller 1975] Miller, A.L.; Levy, H.R. Acetyl-CoA carboxylase from rat mammary gland (1975), Methods Enzymol., 35B, 11-17.
[Inoue 1975] Inoue, H.; Lowenstein, J.M. Acetyl coenzyme A carboxylase from rat liver (1975), Methods Enzymol., 35B, 3-11.
[Mohan 1980] Mohan, S.B.; Kekwick, R.G.O. Acetyl-coenzyme A carboxylase from avocado (Persea americana) plastids and spinach (Spinacia oleracea) chloroplasts (1980), Biochem. J., 187, 667-676.
[Roessler 1990] Roessler, P.G. Purification and characterization of acetyl-CoA carboxylase from diatom Cyclotella cryptica (1990), Plant Physiol., 92, 73-78.
[Rendina 1990] Rendina, A.R.; Craig-Kennard, A.C.; Beaudoin, J.D.; Breen, M.K. Inhibition of acetyl-coenzyme A carboxylase by two classes of grass-selective herbicides (1990), J. Agric. Food Chem., 38, 1282-1287.
[Thampy 1991] Thampy, K.G.; Koshy, A.G. Purification, characterization, and ontogeny of acetyl-CoA carboxylase isozyme of chick embryo brain (1991), J. Lipid Res., 32, 1667-1673.
[Chapman-Smith 1997] Chapman-Smith, A.; Forbes, B.E.; Wallace, J.C.; Cronan, J.E. Covalent modification of an exposed surface turn alters the global conformation of the biotin carrier domain of Escherichia coli acetyl-CoA carboxylase (1997), J. Biol. Chem., 272, 26017-26022.
[Park 2002] Park, H.; Kaushik, V.K.; Constant, S.; Prentki, M.; Przybytkowski, E.; Ruderman, N.B.; Saha, A.K. Coordinate regulation of malonyl-CoA decarboxylase, sn-glycerol-3-phosphate acyltransferase, and acetyl-CoA carboxylase by AMP-activated protein kinase in rat tissues in response to exercise (2002), J. Biol. Chem., 277, 32571-32577.
[Kozaki 1999] Kozaki, A.; Sasaki, Y. Light-dependent changes in redox status of the plastidic acetyl-CoA carboxylase and its regulatory component (1999), Biochem. J., 339, 541-546.
[Price 2003] Price, L.J.; Herbert, D.; Moss, S.R.; Cole, D.J.; Harwood, J.L. Graminicide insensitivity correlates with herbicide-binding co-operativity on acetyl-CoA carboxylase isoforms (2003), Biochem. J., 375, 415-423.
[Travers 2003] Travers, M.T.; Vallance, A.J.; Clegg, R.A.; Thomson, R.; Price, N.T.; Barber, M.C. Characterisation of an N-terminal variant of acetyl-CoA carboxylase-alpha: expression in human tissues and evolutionary aspects (2003), Biochim. Biophys. Acta, 1634, 97-106.
[Dias 2003] Dias, J.; Arzel, J.; Aguirre, P.; Corraze, G.; Kaushik, S. Growth and hepatic acetyl coenzyme-A carboxylase activity are affected by dietary protein level in European seabass (Dicentrarchus labrax) (2003), Comp. Biochem. Physiol. B, 135, 183-196.
[Atkinson 2002] Atkinson, L.L.; Kelly, S.E.; Russell, J.C.; Bar-Tana, J.; Lopaschuk, G.D. MEDICA 16 inhibits hepatic acetyl-CoA carboxylase and reduces plasma triacylglycerol levels in insulin-resistant JCR: LA-cp rats (2002), Diabetes, 51, 1548-1555.
[Hugler 2003] Hugler, M.; Krieger, R.S.; Jahn, M.; Fuchs, G. Characterization of acetyl-CoA/propionyl-CoA carboxylase in Metallosphaera sedula. Carboxylating enzyme in the 3-hydroxypropionate cycle for autotrophic carbon fixation (2003), Eur. J. Biochem., 270, 736-744.
[Menendez 1999] Menendez, C.; Bauer, Z.; Huber, H.; Gad'on, N.; Stetter, K.O.; Fuchs, G. Presence of acetyl coenzyme A (CoA) carboxylase and propionyl-CoA carboxylase in autotrophic Crenarchaeota and indication for operation of a 3-hydroxypropionate cycle in autotrophic carbon fixation (1999), J. Bacteriol., 181, 1088-1098.
[Kimura 2000] Kimura, Y.; Miyake, R.; Tokumasu, Y.; Sato, M. Molecular cloning and characterization of two genes for the biotin carboxylase and carboxyltransferase subunits of acetyl coenzyme A carboxylase in Myxococcus xanthus (2000), J. Bacteriol., 182, 5462-5469.
[Davis 2001] Davis, M.S.; Cronan, J.E., Jr. Inhibition of Escherichia coli acetyl coenzyme A carboxylase by acyl-acyl carrier protein (2001), J. Bacteriol., 183, 1499-1503.
[Boone 2000] Boone, A.N.; Chan, A.; Kulpa, J.E.; Brownsey, R.W. Bimodal activation of acetyl-CoA carboxylase by glutamate (2000), J. Biol. Chem., 275, 10819-10825.
[Zhang 2001] Zhang, Y.; Yin, L.; Hillgartner, F.B. Thyroid hormone stimulates acetyl-CoA carboxylase-a transcription in hepatocytes by modulating the composition of nuclear receptor complexes bound to a thyroid hormone response element (2001), J. Biol. Chem., 276, 974-983.
[Levert 2002] Levert, K.L.; Waldrop, G.L.; Stephens, J.M. A biotin analog inhibits acetyl-CoA carboxylase activity and adipogenesis (2002), J. Biol. Chem., 277, 16347-16350.
[Thampy 2000] Thampy, G.K.; Haas, M.J.; Mooradian, A.D. Troglitazone stimulates acetyl-CoA carboxylase activity through a post-translational mechanism (2000), Life Sci., 68, 699-708.
[Plank 2001] Plank, D.W.; Gengenbach, B.G.; Gronwald, J.W. Effect of iron on activity of soybean multi-subunit acetyl-coenzyme A carboxylase (2001), Physiol. Plant., 112, 183-194.
[Reverdatto 1999] Reverdatto, S.; Beilinson, V.; Nielsen, N.C. A multisubunit acetyl coenzyme A carboxylase from soybean (1999), Plant Physiol., 119, 961-978.
[Focke 2003] Focke, M.; Gieringer, E.; Schwan, S.; Jaensch, L.; Binder, S.; Braun, H.P. Fatty acid biosynthesis in mitochondria of grasses: Malonyl-coenzyme A is generated by a mitochondrial-localized acetyl-coenzyme A carboxylase (2003), Plant Physiol., 133, 875-884.
[Zuther 1999] Zuther, E.; Johnson, J.J.; Haselkorn, R.; McLeod, R.; Gornicki, P. Growth of Toxoplasma gondii is inhibited by aryloxyphenoxypropionate herbicides targeting acetyl-CoA carboxylase (1999), Proc. Natl. Acad. Sci. USA, 96, 13387-13392.
[Zagnitko 2001] Zagnitko, O.; Jelenska, J.; Tevzadze, G.; Haselkorn, R.; Gornicki, P. An isoleucine/leucine residue in the carboxyltransferase domain of acetyl-CoA carboxylase is critical for interaction with aryloxyphenoxypropionate and cyclohexanedione inhibitors (2001), Proc. Natl. Acad. Sci. USA, 98, 6617-6622.
[Tomas 2002] Tomas, E.; Tsao, T.S.; Saha, A.K.; Murrey, H.E.; Zhang Cc, C.; Itani, S.I.; Lodish, H.F.; Ruderman, N.B. Enhanced muscle fat oxidation and glucose transport by ACRP30 globular domain: acetyl-CoA carboxylase inhibition and AMP-activated protein kinase activation (2002), Proc. Natl. Acad. Sci. USA, 99, 16309-16313.
[Zhang 2003] Zhang, H.; Yang, Z.; Shen, Y.; Tong, L. Crystal structure of the carboxyltransferase domain of acetyl-coenzyme A carboxylase (2003), Science, 299, 2064-2067.
[Baez-Saldana 2004] Baez-Saldana, A.; Zendejas-Ruiz, I.; Revilla-Monsalve, C.; Islas-Andrade, S.; Cardenas, A.; Rojas-Ochoa, A.; Vilches, A.; Fernandez-Mejia, C. Effects of biotin on pyruvate carboxylase, acetyl-CoA carboxylase, propionyl-CoA carboxylase, and markers for glucose and lipid homeostasis in type 2 diabetic patients and nondiabetic subjects (2004), Am. J. Clin. Nutr., 79, 238-243.
[Weatherly 2004] Weatherly, S.C.; Volrath, S.L.; Elich, T.D. Expression and characterization of recombinant fungal acetyl-CoA carboxylase and isolation of a soraphen-binding domain (2004), Biochem. J., 380, 105-110.
[Diacovich 2004] Diacovich, L.; Mitchell, D.L.; Pham, H.; Gago, G.; Melgar, M.M.; Khosla, C.; Gramajo, H.; Tsai, S.C. Crystal structure of the beta-subunit of acyl-CoA carboxylase: structure-based engineering of substrate specificity (2004), Biochemistry, 43, 14027-14036.
[Dunn 2004] Dunn, M.F.; Araiza, G.; Mora, J. Biochemical characterization of a Rhizobium etli monovalent cation-stimulated acyl-coenzyme A carboxylase with a high substrate specificity constant for propionyl-coenzyme A (2004), Microbiology, 150, 399-406.
[Shen 2004] Shen, Y.; Volrath, S.L.; Weatherly, S.C.; Elich, T.D.; Tong, L. A mechanism for the potent inhibition of eukaryotic acetyl-coenzyme A carboxylase by soraphen A, a macrocyclic polyketide natural product (2004), Mol. Cell, 16, 881-891.
[Barber 2005] Barber, M.C.; Price, N.T.; Travers, M.T. Structure and regulation of acetyl-CoA carboxylase genes of metazoa (2005), Biochim. Biophys. Acta, 1733, 1-28.
[Sasaki 2004] Sasaki, Y.; Nagano, Y. Plant acetyl-CoA carboxylase: structure, biosynthesis, regulation, and gene manipulation for plant breeding (2004), Biosci. Biotechnol. Biochem., 68, 1175-1184.
[Tong 2005] Tong, L. Acetyl-coenzyme A carboxylase: crucial metabolic enzyme and attractive target for drug discovery (2005), Cell. Mol. Life Sci., 62, 1784-1803.
[Shukla 2004] Shukla, A.; Nycholat, C.; Subramanian, M.V.; Anderson, R.J.; Devine, M.D. Use of resistant ACCase mutants to screen for novel inhibitors against resistant and susceptible forms of ACCase from grass weeds (2004), J. Agric. Food Chem., 52, 5144-5150.
[Hoja 2004] Hoja, U.; Marthol, S.; Hofmann, J.; Stegner, S.; Schulz, R.; Meier, S.; Greiner, E.; Schweizer, E. HFA1 encoding an organelle-specific acetyl-CoA carboxylase controls mitochondrial fatty acid synthesis in Saccharomyces cerevisiae (2004), J. Biol. Chem., 279, 21779-21786.
[James 2004] James, E.S.; Cronan, J.E. Expression of two Escherichia coli acetyl-CoA carboxylase subunits is autoregulated (2004), J. Biol. Chem., 279, 2520-2527.
[Freiberg 2004] Freiberg, C.; Brunner, N.A.; Schiffer, G.; Lampe, T.; Pohlmann, J.; Brands, M.; Raabe, M.; Habich, D.; Ziegelbauer, K. Identification and characterization of the first class of potent bacterial acetyl-CoA carboxylase inhibitors with antibacterial activity (2004), J. Biol. Chem., 279, 26066-26073.
[Klaus 2004] Klaus, D.; Ohlrogge, J.B.; Neuhaus, H.E.; Dormann, P. Increased fatty acid production in potato by engineering of acetyl-CoA carboxylase (2004), Planta, 219, 389-396.
[Zhang 2004a] Zhang, H.; Tweel, B.; Tong, L. Molecular basis for the inhibition of the carboxyltransferase domain of acetyl-coenzyme-A carboxylase by haloxyfop and diclofop (2004), Proc. Natl. Acad. Sci. USA, 101, 5910-5915.
[Oh 2005] Oh, W.; Abu-Elheiga, L.; Kordari, P.; Gu, Z.; Shaikenov, T.; Chirala, S.S.; Wakil, S.J. Glucose and fat metabolism in adipose tissue of acetyl-CoA carboxylase 2 knockout mice (2005), Proc. Natl. Acad. Sci. USA, 102, 1384-1389.
[Zhang 2004b] Zhang, H.; Tweel, B.; Li, J.; Tong, L. Crystal structure of the carboxyltransferase domain of acetyl-coenzyme A carboxylase in complex with CP-640186 (2004), Structure, 12, 1683-1691.
[Chen 2007] Chen, J.; Jeppesen, P.B.; Nordentoft, I.; Hermansen, K. Stevioside improves pancreatic beta-cell function during glucotoxicity via regulation of acetyl-CoA carboxylase (2007), Am. J. Physiol. Endocrinol. Metab., 292, E1906-E1916.
[Brownsey 2006] Brownsey, R.W.; Boone, A.N.; Elliott, J.E.; Kulpa, J.E.; Lee, W.M. Regulation of acetyl-CoA carboxylase (2006), Biochem. Soc. Trans., 34, 223-227.
[Bilder 2006] Bilder, P.; Lightle, S.; Bainbridge, G.; Ohren, J.; Finzel, B.; Sun, F.; Holley, S.; Al-Kassim, L.; Spessard, C.; Melnick, M.; Newcomer, M.; Waldrop, G.L. The structure of the carboxyltransferase component of acetyl-CoA carboxylase reveals a zinc-binding motif unique to the bacterial enzyme (2006), Biochemistry, 45, 1712-1722.
[Clark 2006] Clark, R.F.; Zhang, T.; Xin, Z.; Liu, G.; Wang, Y.; Hansen, T.M.; Wang, X.; Wang, R.; Zhang, X.; Frevert, E.U.; Camp, H.S.; Beutel, B.A.; Sham, H.L.; Gu, Y.G. Structure-activity relationships for a novel series of thiazolyl phenyl ether derivatives exhibiting potent and selective acetyl-CoA carboxylase 2 inhibitory activity (2006), Bioorg. Med. Chem. Lett., 16, 6078-6081.
[Clark 2007] Clark, R.F.; Zhang, T.; Wang, X.; Wang, R.; Zhang, X.; Camp, H.S.; Beutel, B.A.; Sham, H.L.; Gu, Y.G. Phenoxy thiazole derivatives as potent and selective acetyl-CoA carboxylase 2 inhibitors: Modulation of isozyme selectivity by incorporation of phenyl ring substituents (2007), Bioorg. Med. Chem. Lett., 17, 1961-1965.
[Chajes 2006] Chajes, V.; Cambot, M.; Moreau, K.; Lenoir, G.M.; Joulin, V. Acetyl-CoA carboxylase alpha is essential to breast cancer cell survival (2006), Cancer Res., 66, 5287-5294.
[Tong 2006] Tong, L.; Harwood, H.J. Acetyl-coenzyme A carboxylases: versatile targets for drug discovery (2006), J. Cell. Biochem., 99, 1476-1488.
[Wright 2006] Wright, T.C.; Cant, J.P.; Brenna, J.T.; McBride, B.W. Acetyl CoA carboxylase shares control of fatty acid synthesis with fatty acid synthase in bovine mammary homogenate (2006), J. Dairy Sci., 89, 2552-2558.
[Brunet 2008] Brunet, J.; Vazquez-Martin, A.; Colomer, R.; Grana-Suarez, B.; Martin-Castillo, B.; Menendez, J.A. BRCA1 and acetyl-CoA carboxylase: The metabolic syndrome of breast cancer (2008), Mol. Carcinog., 47, 157-163.
[Zhang 2006] Zhang, X.Q.; Powles, S.B. Six amino acid substitutions in the carboxyl-transferase domain of the plastidic acetyl-CoA carboxylase gene are linked with resistance to herbicides in a Lolium rigidum population (2006), New Phytol., 172, 636-645.
[Pornprom 2006] Pornprom, T.; Mahatamnuchoke, P.; Usui, K. The role of altered acetyl-CoA carboxylase in conferring resistance to fenoxaprop-P-ethyl in Chinese sprangletop (Leptochloa chinensis (L.) Nees) (2006), Pest Manag. Sci., 62, 1109-1115.
[Yu 2007] Yu, Q.; Collavo, A.; Zheng, M.Q.; Owen, M.; Sattin, M.; Powles, S.B. Diversity of acetyl-coenzyme A carboxylase mutations in resistant Lolium populations: evaluation using clethodim (2007), Plant Physiol., 145, 547-558.
[Cheng 2007] Cheng, D.; Chu, C.H.; Chen, L.; Feder, J.N.; Mintier, G.A.; Wu, Y.; Cook, J.W.; Harpel, M.R.; Locke, G.A.; An, Y.; Tamura, J.K. Expression, purification, and characterization of human and rat acetyl coenzyme A carboxylase (ACC) isozymes (2007), Protein Expr. Purif., 51, 11-21.
[Kim 2007] Kim, K.W.; Yamane, H.; Zondlo, J.; Busby, J.; Wang, M. Expression, purification, and characterization of human acetyl-CoA carboxylase 2 (2007), Protein Expr. Purif., 53, 16-23.
[Shinde 2008] Shinde, P.; Srivastava, S.K.; Odedara, R.; Tuli, D.; Munshi, S.; Patel, J.; Zambad, S.P.; Sonawane, R.; Gupta, R.C.; Chauthaiwale, V.; Dutt, C. Synthesis of spiro[chroman-2,4-piperidin]-4-one derivatives as acetyl-CoA carboxylase inhibitors (2008), Bioorg. Med. Chem. Lett., 19, 949-953.
[Gybina 2008] Gybina, A.A.; Prohaska, J.R. Copper deficiency results in AMP-activated protein kinase activation and acetyl-CoA carboxylase phosphorylation in rat cerebellum (2008), Brain Res., 1204, 69-76.
[Ronnebaum 2008] Ronnebaum, S.M.; Joseph, J.W.; Ilkayeva, O.; Burgess, S.C.; Lu, D.; Becker, T.C.; Sherry, A.D.; Newgard, C.B. Chronic suppression of acetyl-CoA carboxylase 1 in beta-cells impairs insulin secretion via inhibition of glucose rather than lipid metabolism (2008), J. Biol. Chem., 283, 14248-14256.
[Federica 2008] Federica, S.; Francesco, N.; Giovanna, D.M.; Carmela, S.M.; Gennaro, C.; Carmela, T.; Bianca, M. Identification of novel single nucleotide polymorphisms in promoter III of the acetyl-CoA carboxylase-{alpha} gene in goats affecting milk production traits (2008), J. Hered., 100, 386-389.
[Cesquini 2008] Cesquini, M.; Stoppa, G.R.; Prada, P.O.; Torsoni, A.S.; Romanatto, T.; Souza, A.; Saad, M.J.; Velloso, L.A.; Torsoni, M.A. Citrate diminishes hypothalamic acetyl-CoA carboxylase phosphorylation and modulates satiety signals and hepatic mechanisms involved in glucose homeostasis in rats (2008), Life Sci., 82, 1262-1271.
[Swierczynski 2008] Swierczynski, J.; Goyke, E.; Korczynska, J.; Jankowski, Z. Acetyl-CoA carboxylase and fatty acid synthase activities in human hypothalamus (2008), Neurosci. Lett., 444, 209-211.
[Benson 2008] Benson, B.K.; Meades, G.J.; Grove, A.; Waldrop, G.L. DNA inhibits catalysis by the carboxyltransferase subunit of acetyl-CoA carboxylase: implications for active site communication (2008), Protein Sci., 17, 34-42.
[Kaushik 2009] Kaushik, V.K.; Kavana, M.; Volz, J.M.; Weldon, S.C.; Hanrahan, S.; Xu, J.; Caplan, S.L.; Hubbard, B.K. Characterization of recombinant human acetyl-CoA carboxylase-2 steady-state kinetics (2009), Biochim. Biophys. Acta, 1794, 961-967.
[Chonan 2009] Chonan, T.; Oi, T.; Yamamoto, D.; Yashiro, M.; Wakasugi, D.; Tanaka, H.; Ohoka-Sugita, A.; Io, F.; Koretsune, H.; Hiratate, A. (4-Piperidinyl)-piperazine: a new platform for acetyl-CoA carboxylase inhibitors (2009), Bioorg. Med. Chem. Lett., 19, 6645-6648.
[Chen 2009] Chen, C.H.; Chang, M.Y.; Lin, Y.S.; Lin, D.G.; Chen, S.W.; Chao, P.M. A herbal extract with acetyl-coenzyme A carboxylase inhibitory activity and its potential for treating metabolic syndrome (2009), Metab. Clin. Exp., 58, 1297-1305.
[Arabolaza 2010] Arabolaza, A.; Shillito, M.E.; Lin, T.W.; Diacovich, L.; Melgar, M.; Pham, H.; Amick, D.; Gramajo, H.; Tsai, S.C. Crystal structures and mutational analyses of acyl-CoA carboxylase beta subunit of Streptomyces coelicolor (2010), Biochemistry, 49, 7367-7376.
[Chonan 2010] Chonan, T.; Tanaka, H.; Yamamoto, D.; Yashiro, M.; Oi, T.; Wakasugi, D.; Ohoka-Sugita, A.; Io, F.; Koretsune, H.; Hiratate, A. Design and synthesis of disubstituted (4-piperidinyl)-piperazine derivatives as potent acetyl-CoA carboxylase inhibitors (2010), Bioorg. Med. Chem. Lett., 20, 3965-3968.
[Chonan 2011] Chonan, T.; Wakasugi, D.; Yamamoto, D.; Yashiro, M.; Oi, T.; Tanaka, H.; Ohoka-Sugita, A.; Io, F.; Koretsune, H.; Hiratate, A. Discovery of novel (4-piperidinyl)-piperazines as potent and orally active acetyl-CoA carboxylase 1/2 non-selective inhibitors: F-Boc and triF-Boc groups are acid-stable bioisosteres for the Boc group (2011), Bioorg. Med. Chem., 19, 1580-1593.
[Bengtsson 2011] Bengtsson, C.; Blaho, S.; Saitton, D.B.; Brickmann, K.; Broddefalk, J.; Davidsson, O.; Drmota, T.; Folmer, R.; Hallberg, K.; Hallen, S.; et al. Design of small molecule inhibitors of acetyl-CoA carboxylase 1 and 2 showing reduction of hepatic malonyl-CoA levels in vivo in obese Zucker rats (2011), Bioorg. Med. Chem., 19, 3039-3053.
[Spencer 2011] Spencer, C.M.; Schafer, X.L.; Moorman, N.J.; Munger, J. Human cytomegalovirus induces the activity and expression of acetyl-coenzyme A carboxylase, a fatty acid biosynthetic enzyme whose inhibition attenuates viral replication (2011), J. Virol., 85, 5814-5824.
[Vigueira 2011] Vigueira, P.A.; Paul, K.S. Requirement for acetyl-CoA carboxylase in Trypanosoma brucei is dependent upon the growth environment (2011), Mol. Microbiol., 80, 117-132.
[Li 2011] Li, X.; Ilarslan, H.; Brachova, L.; Qian, H.R.; Li, L.; Che, P.; Wurtele, E.S.; Nikolau, B.J. Reverse-genetic analysis of the two biotin-containing subunit genes of the heteromeric acetyl-coenzyme A carboxylase in Arabidopsis indicates a unidirectional functional redundancy (2011), Plant Physiol., 155, 293-314.
[Bourrellier 2010] Bourrellier, A.; Valot, B.; Guillot, A.; Ambard-Bretteville, F.; Vidal, J.; Hodges, M. Chloroplast acetyl-CoA carboxylase activity is 2-oxoglutarate-regulated by interaction of PII with the biotin carboxyl carrier subunit (2010), Proc. Natl. Acad. Sci. USA, 107, 502-507.
[Chuakrut 2003a] Chuakrut, S.; Arai, H.; Ishii, M.; Igarashi, Y. Characterization of a bifunctional archaeal acyl coenzyme A carboxylase (2003), J. Bacteriol., 185, 938-947.
[Chuakrut 2003b] Chuakrut, S.; Arai, H.; Ishii, M.; Igarashi, Y. Characterization of a bifunctional archaeal acyl coenzyme A carboxylase (2003), J. Bacteriol., 185, 938-947 .